PNPLA8, patatin-like phospholipase domain containing 8 (Homo sapiens)
============================================================

Lipid-related gene in the LIPID MAPS Proteome Database (LMP000150). Gene ID 50640. UniProt Q9NP80.

Synonyms: IPLA2(GAMMA); IPLA2-2; IPLA2G; iPLA2gamma
Alternate names: calcium-independent phospholipase A2-gamma; PNPLA-gamma; iPLA2 gamma; iPLA2-gamma; patatin-like phospholipase domain-containing protein 8; membrane-associated calcium-independent phospholipase A2 gamma; intracellular membrane-associated calcium-independent phospholipase A2 gamma
Map Location: 7q31
EC Number: 3.1.1.5
Summary: This gene encodes a member of the patatin-like phospholipase domain containing protein family. Members of this family are phospholipases which catalyze the cleavage of fatty acids from membrane phospholipids. The product of this gene is a calcium-independent phospholipase. A pseudogene of this gene is located on the X chromosome. Multiple transcript variants encoding different isoforms have been found for this gene. [provided by RefSeq, Dec 2011]
Biophysicochemical Properties: pH dependence: Optimum pH is 8.0.;
Catalytic Activity: 2-lysophosphatidylcholine + H(2)O = glycerophosphocholine + a carboxylate.
Enzyme Regulation: Inhibited by E-6-bromomethylene-3-1- naphthalenyl-2H-tetrahydropyran-2-one (BEL).
Function: Calcium-independent phospholipase A2, which catalyzes the hydrolysis of the sn-2 position of glycerophospholipids, PtdSer and to a lower extent PtdCho. Cleaves membrane phospholipids. {ECO
Similarity: Contains 1 patatin domain.
Subcellular Location: Endoplasmic reticulum membrane {ECO
Tissue Specificity: Expressed in parenchymal tissues including heart, skeletal muscle, placenta, brain, liver and pancreas. Also expressed in bronchial epithelial cells and kidney. Highest expression is observed in skeletal muscle and heart. {ECO
Reactome pathways: Acyl chain remodelling of PC; Acyl chain remodelling of PE; Glycerophospholipid biosynthesis
GO function: ATP binding (NAS); calcium-independent phospholipase A2 activity (IDA); lysophospholipase activity (IEA)
GO process: arachidonic acid metabolic process (IDA); arachidonic acid secretion (IDA); cell death (IDA); fatty acid metabolic process (IDA); glycerophospholipid biosynthetic process (TAS); linoleic acid metabolic process (IDA); phosphatidylcholine acyl-chain remodeling (TAS); phosphatidylcholine catabolic process (IDA); phosphatidylethanolamine acyl-chain remodeling (TAS); phosphatidylethanolamine catabolic process (IDA); phospholipid metabolic process (TAS); prostaglandin biosynthetic process (IDA); small molecule metabolic process (TAS)
GO component: endoplasmic reticulum membrane (TAS); Golgi apparatus (IEA); integral component of membrane (IEA); intracellular (IDA); membrane (IDA); peroxisomal membrane (IDA); peroxisome (IDA)
Domains: Acyl transferase/acyl hydrolase/lysophospholipase; Patatin/Phospholipase A2-related